jupa (ZFIN:ZDB-GENE-991207-22)
Organism: Danio rerio
Type: Gene Ontology causal activity model

Annotated activities:
- jupa acts causally upstream of or within negative regulation of Wnt signaling pathway (part of heart development) [genetic interaction: PMID 19101534]
- jupa acts causally upstream of or within cell adhesion [curator inference: PMID 15494018]
- jupa acts causally upstream of or within negative regulation of Wnt signaling pathway [mutant phenotype: PMID 19101534]
- jupa acts causally upstream of or within heart development [mutant phenotype: PMID 19101534]
- jupa acts causally upstream of or within atrioventricular valve morphogenesis [mutant phenotype: PMID 19101534]
Other statements:
- jupa (located in adherens junction) [direct assay: PMID 10456847]
- jupa (located in adherens junction) [direct assay: PMID 15494018]
- jupa (located in desmosome) [direct assay: PMID 10456847]
- jupa (located in nucleus) [direct assay: PMID 15494018]
- jupa (part of catenin complex) [direct assay: PMID 10456847]